MNXR204287: reaction in the MetaNetX namespace

Reaction: UDP + nLc5Cer = UDP-N-acetyl-alpha-D-glucosamine + Lactoneotetraosylceramide
Not balanced or not checked.
Compounds:
- UDP (MNXM1102128; chebi:58223), C9H11N2O12P2, charge -3, SMILES O=C1C=CN([C@@H]2O[C@H](COP(=O)([O-])OP(=O)([O-])[O-])[C@@H](O)[C@H]2O)C(=O)N1
- nLc5Cer (MNXM1563884; vmhM:acglcgal14acglcgalgluside_hs), C53H92N3O28*, charge 0, SMILES [*]C(=O)N[C@@H](CO[C@@H]1O[C@H](CO)[C@@H](O[C@@H]2O[C@H](CO)[C@H](O)[C@H](O[C@@H]3O[C@H](CO)[C@@H](O[C@@H]4O[C@H](CO)[C@H](O)[C@H](O[C@@H]5O[C@H](CO)[C@@H](O)[C@H](O)[C@H]5NC(C)=O)[C@H]4O)[C@H](O)[C@H]3NC(C)=O)[C@H]2O)[C@H](O)[C@H]1O)[C@@H](O)/C=C/CCCCCCCCCCCCC
- UDP-N-acetyl-alpha-D-glucosamine (MNXM1104529; chebi:57705), C17H25N3O17P2, charge -2, SMILES CC(=O)N[C@H]1[C@@H](OP(=O)([O-])OP(=O)([O-])OC[C@H]2O[C@@H](N3C=CC(=O)NC3=O)[C@H](O)[C@@H]2O)O[C@H](CO)[C@@H](O)[C@@H]1O
- Lactoneotetraosylceramide (MNXM1563974; vmhM:gal14acglcgalgluside_hs), C45H79N2O23*, charge 0, SMILES [*]C(=O)N[C@@H](CO[C@@H]1O[C@H](CO)[C@@H](O[C@@H]2O[C@H](CO)[C@H](O)[C@H](O[C@@H]3O[C@H](CO)[C@@H](O[C@@H]4O[C@H](CO)[C@H](O)[C@H](O)[C@H]4O)[C@H](O)[C@H]3NC(C)=O)[C@H]2O)[C@H](O)[C@H]1O)[C@H](O)/C=C/CCCCCCCCCCCCC

The same reaction in each source database:
- VMH B3GNT11g: UDP-N-acetyl-alpha-D-glucosamine(2-) + Lactoneotetraosylceramide => h + UDP + nLc5Cer
